Relations of Homo sapiens BNIP3 in PhosphoSitePlus, through Pathway Commons

BNIP3 has its phosphorylation controlled by PRKACA [PMID 26102349]; ULK1 [PMID 23209295, 34654847].